Curated chemical-gene interactions, Comparative Toxicogenomics Database
Organism: Mus musculus

Interactions in context:
- the compound inhibits the reaction [[Kainic Acid co-treated with dihydroxyethyldithiocarbamate] results in increased expression of HSPA1A protein] (PMID 16686654)

Compound: GYKI 52466 (MeSH C061950)
